Regulon: ChiR regulon
Organism: Thermotoga sp. RQ2
Source: RegPrecise 3
Regulator type: Transcription factor
Regulation mode: repressor
Size: 7 genes in 1 operons
Method: comparative genomics reconstruction; positions are relative to the first gene's start codon
Biological process: Chitobiose utilization
Effector: Chitobiose
Regulator family: ROK
Regulator locus tag: TRQ2_0118
Regulog: ChiR - Thermotogales

Regulated operons:
- chiR-cbsA-chiE-chiF-chiG-nagB-nagA. Site: AAGTTGTTTGCGGCATGCAACTA at -43 (score 6.9). Genes: chiR (TRQ2_0118): Regulator of chitobiose utilization ChiR, ROK family; cbsA (TRQ2_0117): Beta-hexosaminidase (EC 3.2.1.52); chiE (TRQ2_0116): Predicted chitobiose ABC transport system, sugar-binding protein; chiF (TRQ2_0115): Predicted chitobiose ABC transport system, permease protein 1; chiG (TRQ2_0114): Predicted chitobiose ABC transport system, permease protein 2; nagB (TRQ2_0113): Glucosamine-6-phosphate deaminase [isomerizing], alternative (EC 3.5.99.6); nagA (TRQ2_0112): N-acetylglucosamine-6-phosphate deacetylase (EC 3.5.1.25).
